thiamet G
Homo sapiens, Comparative Toxicogenomics Database, MeSH C572247

Thiamet G results in increased expression of mRNA:
- CEBPA (PMID 32272438)

Thiamet G results in increased O-linked glycosylation of protein:
- CHD4 (PMID 27231347)

Thiamet G results in decreased expression of mRNA:
- HBG2 (PMID 27231347)

Thiamet G results in increased expression of protein:
- PTPRC (PMID 32272438)

Interactions in context:
- Butyric Acid inhibits the reaction [thiamet G results in increased O-linked glycosylation of CHD4 protein] (PMID 27231347)
- [Hemin co-treated with hexamethylene bisacetamide] inhibits the reaction [thiamet G results in increased O-linked glycosylation of CHD4 protein] (PMID 27231347)
- thiamet G promotes the reaction [CHD4 protein binds to HBG2 promoter] (PMID 27231347)
- thiamet G promotes the reaction [OGA protein binds to HBG2 promoter] (PMID 27231347)
- thiamet G promotes the reaction [OGT protein binds to HBG2 promoter] (PMID 27231347)

Effects on cell and tissue processes:
- [sodium arsenite affects carbohydrate metabolic process] which results in increased abundance of thiamet G, in Hep G2 Cells (PMID 38734222)
